Dichloromethane degradation pathway (EAWAG Biocatalysis/Biodegradation Database)

Dichloromethane Pathway Map
This pathway was started by Betsy M. Martinez-Zayas and completed by Ryan McLeish, University of Minnesota.
Dichloromethane is a highly volatile solvent which finds application in a wide variety of industrial and commercial processes. It is used in paint removers, degreasing and cleaning fluids, and even as an extraction solvent in the decaffeination of coffee. Although dichloromethane is a potential carcinogen, the EPA Toxic Release Inventory reports that U.S. industrial discharges of dichloromethane amounted to 29,000 metric tons in 1994, down from 46,000 in 1990. The compound has an atmospheric half-life of several months, preventing it from reaching the stratosphere where it would be damaging to ozone. Both aerobic and anaerobic methylotrophic bacteria utilize dichloromethane as a carbon and energy source. A glutathione-dependent substitution which converts dichloromethane to inorganic chloride and formaldehyde (a central metabolite in methylotrophic growth) is the principal metabolic reaction in this degradation pathway.
Dichloromethane dehalogenase, the enzyme that catalyzes the first step of this pathway, also known to initiate the degradation of dibromomethane (CH2Br2), chlorofluoromethane (CH2ClF), bromochloromethane (CH2BrCl), and diiodomethane (CH2I2). Dibromomethane has been observed to occur naturally (Beissner et al., 1981).
Organisms known to start this pathway: Hyphomicrobium sp. DM2; Methylobacterium sp. DM4; Methylophilus sp. DM11; Pseudomonas sp..

Reactions in order from the starting compound:
1. dichloromethane dehalogenase (EC 4.5.1.3): Dichloromethane + H2O => Formaldehyde + 2HCl; reference: Leisinger T, Bader R, Hermann R, Schmid-Appert M, Vuilleumier S. Biodegradation (1994) 5(3-4): 237-48.

Text map:
              Dichloromethane
           Methylophilus sp. DM11
               Pseudomonas sp.
           Hyphomicrobium sp. DM2
          Methylobacterium sp. DM4
                     |
                     |
                     |
                     | dichloromethane dehalogenase
                     |
                     |
                     v
               Formaldehyde
                     |
                     |
                     |
                     |
                     |
                     |
                     v
                  to the
            C1 Metabolic Cycle